HDAC1-LSD1-COREST (HDAC1-KDM1A -RCOR1)
Signalling relations curated in SPIKE. Organism: Homo sapiens.
CoREST is a 66 kDa multidomain corepressor protein that
mediates the interaction between LSD1 and other protein partners
HDAC 1
and 2, typical partners of LSD1, belong to class I histone deacetylases

Complex with members: HDAC1, RCOR1, KDM1A
Downstream: HDAC1-LSD1-COREST inhibits (-) SCN1A by transcription regulation [Ouyang 2009, PMID 19394292]
Downstream: HDAC1-LSD1-COREST inhibits (-) SCN3A by transcription regulation [Ouyang 2009, PMID 19394292]
Downstream: HDAC1-LSD1-COREST inhibits (-) TAL1 by dephosphorylation [Hu 2009, PMID 19497860]
Interacts with: ZNF217 [PMID 17130829, 19242095]